L-cysteine biosynthesis in Salmonella typhimurium (strain LT2 / SGSC1412 / ATCC 700720)

Class: Amino-acid biosynthesis

Sub-pathway: L-cysteine from L-serine
Step 1 of 2: Serine acetyltransferase, gene cysE (STM3699), UniProt P29847, EC 2.3.1.30
  L-serine + acetyl-CoA = O-acetyl-L-serine + CoA [RHEA:24560] PMID:4977445
  Regulation: Sensitive to feedback inhibition by L-cysteine.
  Location: Cytoplasm
Step 2 of 2: Cysteine synthase A, gene cysK (STM2430), UniProt P0A1E3, EC 2.5.1.47
  O-acetyl-L-serine + hydrogen sulfide = L-cysteine + acetate [RHEA:14829] PMID:4977445
  Cofactors: pyridoxal 5'-phosphate
  Regulation: O-acetyl-L-serine causes the CysE-CysK complex to dissociate in the absence of hydrogen sulfide.
  Function: Two cysteine synthase enzymes are found, this enzyme and CysM; both catalyze the same reaction. Cysteine synthase B (CysM) can also use thiosulfate in place of sulfide to give cysteine thiosulfonate as a product.
Step 2 of 2: Cysteine synthase B, gene cysM (STM2440), UniProt P29848, EC 2.5.1.47
  O-acetyl-L-serine + hydrogen sulfide = L-cysteine + acetate [RHEA:14829]
  Cofactors: pyridoxal 5'-phosphate
  Function: Two cysteine synthase enzymes are found. Both catalyze the same reaction. Cysteine synthase B can also use thiosulfate in place of sulfide to give cysteine thiosulfonate as a product.
